Pathway figure: miRNAs‐mediated control of MOV10 expression regulates L1 retrotransposition in mESCs
Paper: Sequestration of LINE‐1 in cytosolic aggregates by MOV10 restricts retrotransposition. Rajika Arora, et al. EMBO Rep. 2022 Sep;23(9):e54458. PMC9442310, F7
Possible Homo sapiens genes, matched automatically to the figure's text: DGCR8, DROSHA, MOV10, DDX6
Possible Mus musculus genes, matched automatically to the figure's text: Dgcr8, Drosha, mic, Mov10, Ddx6

Caption: The life cycle of L1 retrotransposition is depicted as a model. Only full‐length L1 elements get transcribed driven by the promoter residing in its 5'UTR sequence. The bicistronic L1 RNA is exported from the nucleus into the cytosol and translated to give rise to L1 ORF1 (ORF1p) and L1 ORF2 (ORF2p) proteins. The L1 RNA and proteins form a complex (L1 RNP) and are imported back into the nucleus. Endonuclease activity of ORF2 nicks the target DNA and using a mechanism referred to as target primed reverse transcription a new copy of L1 element is inserted into the genome via a copy past mechanism of mobilization (Beck et al, ; Goodier, ). A key regulatory step for retrotransposition is the import of L1RNP back into the nucleus. The canonical miRNA biogenesis pathway illustrates the miRNAs discovered in this study that regulate expression of RNA helicase Mov10 a known modulator of L1 mobility. In the absence of miRNAs when either DICER or DROSHA proteins are deleted in mESCs, both L1 and MOV10 expression are upregulated. Our data suggest that in miRNA, mutant mESCs MOV10 induces L1 RNP aggregate formation in the cytoplasm, the impaired import consequently prevents L1 retrotransposition despite high L1 expression. While DDX6 was also found to co‐localize with the larger L1 RNP particles, the identification of molecular partners and biochemical activities intrinsic to the L1 RNP aggregates should unveil the bottle neck afforded to prevent import.
